MNXR196739: reaction in the MetaNetX namespace

Reaction: 3,5,7-trioxododecanoyl-CoA (MNXM1372580) = CO2 (MNXM13) + olivetol (MNXM20082) + CoA (MNXM727276)
Mass and charge balanced.
Compounds:
- 3,5,7-trioxododecanoyl-CoA (MNXM1372580; chebi:66957), C33H48N7O20P3S, charge -4, SMILES CCCCCC(=O)CC(=O)CC(=O)CC(=O)SCCNC(=O)CCNC(=O)[C@H](O)C(C)(C)COP(=O)([O-])OP(=O)([O-])OC[C@H]1O[C@@H](N2C=NC3=C2N=CN=C3N)[C@H](O)[C@@H]1OP(=O)([O-])[O-]
- CO2 (MNXM13; chebi:16526), CO2, charge 0, SMILES O=C=O
- olivetol (MNXM20082; chebi:66960), C11H16O2, charge 0, SMILES CCCCCC1=CC(O)=CC(O)=C1
- CoA (MNXM727276; chebi:57287), C21H32N7O16P3S, charge -4, SMILES CC(C)(COP(=O)([O-])OP(=O)([O-])OC[C@H]1O[C@@H](N2C=NC3=C2N=CN=C3N)[C@H](O)[C@@H]1OP(=O)([O-])[O-])[C@@H](O)C(=O)NCCC(=O)NCCS
EC numbers: 4.4.1

The same reaction in each source database:
- MetaCyc RXN-13666: 3,5,7-trioxododecanoyl-CoA => olivetol + coenzyme A + CO2
- Rhea 20261: 3,5,7-trioxododecanoyl-CoA = olivetol + CO2 + CoA
